# Monobromobisphenol A <=> Bisphenol A + Hydrobromic acid
KEGG reaction R06879

Equation:
Monobromobisphenol A <=> Bisphenol A + Hydrobromic acid

Compounds:
- Monobromobisphenol A (C13623, C15H15BrO2)
- Bisphenol A (C13624, C15H16O2)
- Hydrobromic acid (C13645, HBr)

Substrate-product pairs:
- Monobromobisphenol A / Bisphenol A (RC00949)

Pathways:
- Bisphenol degradation (map00363)
- Microbial metabolism in diverse environments (map01120)

Enzymes:
- (EC 1.97.1.-)

Comment:
- 3-monobromobisphenol A reductive dehalogenase
